Pathway figure: Targeting glioma stem cells: a novel framework for brain tumors
Paper: Targeting glioma stem cells: a novel framework for brain tumors. Emanuela Binello, et al. Cancer Sci. ;102(11):1958-1966. PMC4021040, F2
Automatic matches of the figure's words to Homo sapiens gene names (unchecked): EGF, EGFR, PTEN
Automatic matches of the figure's words to Mus musculus gene names (unchecked): Egf, Egfr, Pten

Caption: Akt is a serine-threonine kinase that is part of the PI3K signaling pathway. GSC are more dependent on Akt signaling than non-GSC, rendering Akt a potential target preferentially affecting GSC. Upon EGFR activation, PI3K stimulates the production of PIP3 from PIP2, that, in turn, stimulates the phosphorylation of Akt. Akt is a critical regulator of multiple cellular functions, such as proliferation, survival and metabolism. PTEN can directly counteract and reverse the effect of PI3K. Both EGFR and Akt may be inhibited by drugs used in the clinical setting. Erlotinib and gefitinib inhibit EGFR, while perifosine inhibits Akt. Abbreviations: PIP2= phosphatidylinositol-4-5-bisphosphate; PIP3= phosphatidylinositol-3,4,5-triphosphate; p=phosphorylated.
